GPX5 (Homo sapiens): relations recorded in Recon X
The pairs below are inferred automatically from reactions and complexes. Any citations are for those, not for the pair itself.

GPX5 controls consumption of (5Z,9E,14Z)-(8xi,11R,12S)-11,12-epoxy-8-hydroxyicosa-5,9,14-trienoate [PMID 2377602, 3942774, 9837935, 10224163].
GPX5 controls production of (5Z,9E,14Z)-(8xi,11R,12S)-11,12-epoxy-8-hydroxyicosa-5,9,14-trienoate [PMID 2377602, 3942774, 9837935, 10224163].